Organism: Geobacillus sp. (strain WCH70)

Sub-pathway: oxaloacetate from (S)-malate (quinone route)
Step 1 of 1: Probable malate:quinone oxidoreductase, gene mqo (GWCH70_1433), UniProt C5DAE0, EC 1.1.5.4
  (S)-malate + a quinone = a quinol + oxaloacetate [RHEA:46012]
  Cofactors: FAD
  Evidence for the pathway: by sequence model

Sub-pathway: succinate from succinyl-CoA (ligase route)
Step 1 of 1: Succinate--CoA ligase [ADP-forming] subunit beta, gene sucC (GWCH70_1099), UniProt C5D8V2, EC 6.2.1.5
  succinyl-CoA + ADP + phosphate => succinate + ATP + CoA [RHEA:17661]
  succinyl-CoA + GDP + phosphate => GTP + succinate + CoA [RHEA:22120]
  Cofactors: Mg(2+)
  Function: Succinyl-CoA synthetase functions in the citric acid cycle (TCA), coupling the hydrolysis of succinyl-CoA to the synthesis of either ATP or GTP and thus represents the only step of substrate-level phosphorylation in the TCA. The beta subunit provides nucleotide specificity of the enzyme and binds the substrate succinate, while the binding sites for coenzyme A and phosphate are found in the alpha subunit.
  Evidence for the pathway: by sequence model

Pathway: tricarboxylic acid cycle (carbohydrate metabolism) in Geobacillus sp. (strain WCH70).
